endoplasmic reticulum membrane-associated RNA degradation protein
KEGG ortholog K25139
Symbol: ERMARD

[Diseases]
  Periventricular nodular heterotopia (H00270)

[Functional classification]
  KEGG Orthology (KO) > Not Included in Pathway or Brite > Unclassified: signaling and cellular processes > Signaling proteins

[Genes in model organisms]
  Homo sapiens (human): ERMARD
  Mus musculus (house mouse): Ermardl2, Ermardl1, Ermard
  Rattus norvegicus (rat): Ermard

[References]
  Conti V et al. Periventricular heterotopia in 6q terminal deletion syndrome: role of the C6orf70 gene. Brain 136:3378-94 (2013) doi:10.1093/brain/awt249
